MNXR186996: adenine glycosylase

Reaction: adenine (MNXM168) + DNA-containing-a-Apyrimidinic-Sites (MNXM728959) = DNA-Adenines (MNXM511574) + H2O (WATER)
Mass and charge balanced.
EC numbers: 3.2.2.31 (adenine glycosylase)

The same reaction in each source database:
- ModelSEED rxn46657: H2O + DNA-Adenines = Adenine + DNA-containing-a-Apyrimidinic-Sites
